L-lysine biosynthesis via DAP pathway in Nautilia profundicola (strain ATCC BAA-1463 / DSM 18972 / AmH)

Class: Amino-acid biosynthesis

Sub-pathway: LL-2,6-diaminopimelate from (S)-tetrahydrodipicolinate (succinylase route)
Step 3 of 3: Succinyl-diaminopimelate desuccinylase, gene dapE (NAMH_0594), UniProt B9L8Q2, EC 3.5.1.18
  N-succinyl-(2S,6S)-2,6-diaminopimelate + H2O = (2S,6S)-2,6-diaminopimelate + succinate [RHEA:22608]
  Cofactors: Zn(2+), Co(2+)
  Evidence for the pathway: by sequence model
